16 reactions in ModelSEED biochemistry, ordered through shared intermediates.

1. acetyl-CoA:glyoxylate C-acetyltransferase (thioester-hydrolysing, carboxymethyl-forming) (rxn00330): CoA + H+ + L-Malate <=> H2O + Acetyl-CoA + Glyoxalate. EC 2.3.3.9, 4.1.3.2; dG'0 8.1 +/- 0.5 kcal/mol (eQuilibrator)
2. Glycolate:NAD+ oxidoreductase (rxn00512): NADH + Glyoxalate + H+ => NAD + Glycolate. EC 1.1.1.26, 1.1.1.29, 1.1.99.14; dG'0 -8.9 +/- 0.6 kcal/mol (openTECR)
3. L-Arabinose:NAD+ 1-oxidoreductase (rxn15236): NAD + beta-L-Arabinose <=> NADH + H+ + L-Arabinono-1,4-lactone. EC 1.1.1.46; dG'0 -2.2 +/- 0.5 kcal/mol (eQuilibrator)
4. L-Arabinono-1,4-lactone lactonohydrolase (rxn01830): H2O + L-Arabinono-1,4-lactone => H+ + L-Arabinonate. EC 3.1.1.15; dG'0 -5.9 +/- 0.6 kcal/mol (eQuilibrator)
5. L-arabonate dehydratase (rxn20001): L-Arabinonate => H2O + 2-dehydro-3-deoxy-L-arabinonate. EC 4.2.1.25; dG'0 -8.6 +/- 0.3 kcal/mol (eQuilibrator)
6. L-Arabinose:NAD+ 1-oxidoreductase (rxn15237): NAD + alpha-L-Arabinose <=> NADH + H+ + L-Arabinono-1,4-lactone. EC 1.1.1.46; dG'0 -2.2 +/- 0.5 kcal/mol (eQuilibrator)
7. RXN-8774.c.metaexp.ARABINOSE_NADP_NADPH (rxn37366): NADP + alpha-L-arabinopyranose <=> NADPH + H+ + L-Arabinono-1,4-lactone. EC 1.1.1.46; dG'0 -0.8 +/- 0.5 kcal/mol (eQuilibrator)
8. RXN-8774.c.metaexp.ARABINOSE_NAD_NADH (rxn37367): NAD + alpha-L-arabinopyranose <=> NADH + H+ + L-Arabinono-1,4-lactone. EC 1.1.1.46; dG'0 -0.8 +/- 0.5 kcal/mol (eQuilibrator)
9. RXN-8774.c.metaexp.BETA-L-ARABINOSE_NADP_NADPH (rxn37368): NADP + beta-L-arabinopyranose <=> NADPH + H+ + L-Arabinono-1,4-lactone. EC 1.1.1.46; dG'0 -0.8 +/- 0.5 kcal/mol (eQuilibrator)
10. RXN-8774.c.metaexp.BETA-L-ARABINOSE_NAD_NADH (rxn37369): NAD + beta-L-arabinopyranose <=> NADH + H+ + L-Arabinono-1,4-lactone. EC 1.1.1.46; dG'0 -0.8 +/- 0.5 kcal/mol (eQuilibrator)
11. RXN-8774.c.metaexp.CPD-12045_NADP_NADPH (rxn37370): NADP + alpha-L-Arabinose <=> NADPH + H+ + L-Arabinono-1,4-lactone. EC 1.1.1.46; dG'0 -2.2 +/- 0.5 kcal/mol (eQuilibrator)
12. RXN-8774.c.metaexp.CPD-12046_NADP_NADPH (rxn37371): NADP + beta-L-Arabinose <=> NADPH + H+ + L-Arabinono-1,4-lactone. EC 1.1.1.46; dG'0 -2.2 +/- 0.5 kcal/mol (eQuilibrator)
13. RXN-8774.c (rxn25137): L-ARABINOSE + NAD-P-OR-NOP <=> H+ + L-Arabinono-1,4-lactone + NADH-P-OR-NOP. EC 1.1.1.46
14. unnamed reaction (rxn41185): Glycolaldehyde + Acceptor <=> H+ + Glycolate + Donor-H2. EC 1.2.99.-
15. unnamed reaction (rxn41582): L-Arabinofuranose + NAD-P-OR-NOP <=> H+ + L-Arabinono-1,4-lactone + NADH-P-OR-NOP. EC 1.1.1.376
16. unnamed reaction (rxn45051): L-Arabinofuranose <=> L-Arabinose. dG'0 -0.7 +/- 0.1 kcal/mol (openTECR)

These steps belong to the MetaCyc pathway L-arabinose degradation IV.
Classes: L-arabinose Degradation; Sugar Alcohol Degradation; Sugar Degradation; Sugar Derivative Degradation; Carbohydrate Degradation; Secondary Metabolite Degradation; Degradation/Utilization/Assimilation
Contained in: superpathway of pentose and pentitol degradation